Reaction: 3-methoxytyramine (MNXM3848) + O2 (MNXM735438) + H2O (WATER) = (4-hydroxy-3-methoxyphenyl)acetaldehyde (MNXM4183) + NH4(+) (MNXM729302) + H2O2 (MNXM732620)
Mass and charge balanced.
Compounds:
- 3-methoxytyramine (MNXM3848; chebi:192089), C9H14NO2, charge 1, SMILES COC1=CC(CC[NH3+])=CC=C1O
- O2 (MNXM735438; chebi:15379), O2, charge 0, SMILES O=O
- H2O (WATER; mnx:WATER), H2O, charge 0, SMILES [H]O[H]
- (4-hydroxy-3-methoxyphenyl)acetaldehyde (MNXM4183; chebi:28111), C9H10O3, charge 0, SMILES COC1=CC(CC=O)=CC=C1O
- NH4(+) (MNXM729302; chebi:28938), H4N, charge 1, SMILES [H][N+]([H])([H])[H]
- H2O2 (MNXM732620; chebi:16240), H2O2, charge 0, SMILES [H]OO[H]

The same reaction in each source database:
- BiGG: Hydrogen peroxide + Ammonium + 3-Methoxy-4-hydroxyphenylacetaldehyde = H2O H2O + O2 O2 + 3-Methoxytyramine
- KEGG: 3-Methoxytyramine + H2O + Oxygen <=> 3-Methoxy-4-hydroxyphenylacetaldehyde + Hydrogen peroxide + Ammonia
- ModelSEED: H2O + O2 + 3-Methoxytyramine = NH3 + H2O2 + 3-Methoxy-4-hydroxyphenylacetaldehyde
- VMH: Water + O2 + 3-Methoxytyramine => Hydrogen peroxide + Ammonium + (4-hydroxy-3-methoxyphenyl)acetaldehyde

Names: 3-Methoxytyramine:oxygen oxidoreductase (deaminating); 3-methoxytyramine:oxygen oxidoreductase (deaminating) (copper-containing); 3-Methoxytyramine:oxygen oxidoreductase (deaminating) (copper-containing); (copper-containing); R04890; monoamine oxidase
EC numbers: 1.4.3.4 (monoamine oxidase)
Source identifiers: BiGG 3MOXTYROX, KEGG R04890, ModelSEED rxn03342, VMH 3MOXTYROX
MetaNetX MNXR94931
